n-TUtca2 mouse PMID:34681674
Organism: Mus musculus
Type: Gene Ontology causal activity model

Activities:
1. activity of n-TUtca2 [PMID 34681674]
   is causally upstream of or within response to dietary excess [PMID 34681674]
2. activity of n-TUtca2 [PMID 34681674]
   is causally upstream of or within adipose tissue development [PMID 34681674]
3. activity of n-TUtca2 [PMID 34681674]
   is causally upstream of or within step 4 (response to leptin) [PMID 34681674]
4. response to leptin
   occurs in: hypothalamus [PMID 34681674]

Gene products: n-TUtca2